Organism: Bacteria
Category: Metabolic

## Proteins
Spermidine/putrescine import ATP-binding protein PotA; Spermidine/putrescine transport system permease protein potB; Inner membrane ABC transporter permease protein ydcV; Putrescine-binding periplasmic protein SpuD; S-adenosylmethionine decarboxylase proenzyme; Polyamine aminopropyltransferase 1

## Genes in the diagram
potA, spuD, speD, speE1

## Compounds and other labels in the diagram
5'-Methylthioadenosine; Adenosine diphosphate; Adenosine triphosphate; Biotin; Carbon dioxide; Decarboxy-SAM; Hydrogen Ion; Magnesium; Phosphate; Putrescine; Pyruvic acid; S-Adenosylmethionine; Spermidine; Water

Pathway: Polyamine metabolism in bactera (PW124393)